thiazole tautomerase
Rhea reaction RHEA:31459

Enzyme classification: EC 5.3.99.10, thiazole tautomerase
Equation: 2-[(2R,5Z)-2-carboxy-4-methylthiazol-5(2H)-ylidene]ethyl phosphate = 2-(2-carboxy-4-methylthiazol-5-yl)ethyl phosphate
Left side:
- 2-[(2R,5Z)-2-carboxy-4-methylthiazol-5(2H)-ylidene]ethyl phosphate [(R,Z)- 2-carboxylato-4-methyl-5-[(2-phosphonatooxy)ethylidene]-2,5-dihydrothiazole(3−)]: CHEBI:62899; formula C7H7NO6PS, charge -3; SMILES CC1=N[C@@H](C(=O)[O-])S/C1=C\COP(=O)([O-])[O-]
Right side:
- 2-(2-carboxy-4-methylthiazol-5-yl)ethyl phosphate [2-(2-carboxy-4-methylthiazol-5-yl)ethyl phosphate(3−)]: CHEBI:62890; formula C7H7NO6PS, charge -3; SMILES Cc1nc(C(=O)[O-])sc1CCOP(=O)([O-])[O-]
Reaction SMILES (left to right): CC1=N[C@@H](C(=O)[O-])S/C1=C\COP(=O)([O-])[O-]>>CC1=C(CCOP(=O)([O-])[O-])SC(C(=O)[O-])=N1
Status: approved, chemically balanced.
Cross-references: MetaCyc RXN-12609; KEGG R09977

Enzymes curated in Swiss-Prot (1 proteins, 1 organisms):
- Bacillus subtilis (strain 168): tenI, Thiazole tautomerase (P25053; experimental; PMID:21534620)

Literature: PMID:21534620
